# (S)-malate(2-)
Type: small molecule
Organism: Homo sapiens
Identifier: CHEBI:15589

Curated causal relations that act on it:
- FH (Fumarate hydratase, mitochondrial) up-regulates the quantity of (S)-malate(2-) (small molecule) by chemical modification.
  Evidence (PMID 30761759; Homo sapiens): Fumarate hydratases (FHs, fumarases) catalyze the reversible conversion of fumarate into l-malate. FHs are distributed over all organisms and play important roles in energy production, DNA repair and as tumor suppressors.
- fumarate(2-) (small molecule) up-regulates the quantity of (S)-malate(2-) (small molecule) as its precursor.
  Evidence (PMID 30761759; Homo sapiens): Fumarate hydratases (FHs, fumarases) catalyze the reversible conversion of fumarate into l-malate. FHs are distributed over all organisms and play important roles in energy production, DNA repair and as tumor suppressors.
- MDH1 (Malate dehydrogenase, cytoplasmic) down-regulates the quantity of (S)-malate(2-) (small molecule) by chemical modification.
  Evidence (PMID 24068518; Homo sapiens): Malate is dehydrogenated to produce oxaloacetate by the enzyme Malate Dehydrogenase. In this reaction NAD is converted to NADH2. Oxaloacetate formed in this reaction reacts with acetyl-CoA to form citrate in order to start another round of the citric acid cycle
- MDH2 (Malate dehydrogenase, mitochondrial) down-regulates the quantity of (S)-malate(2-) (small molecule) by chemical modification.
  Evidence (PMID 24068518; Homo sapiens): Malate is dehydrogenated to produce oxaloacetate by the enzyme Malate Dehydrogenase. In this reaction NAD is converted to NADH2. Oxaloacetate formed in this reaction reacts with acetyl-CoA to form citrate in order to start another round of the citric acid cycle
- ME1 (NADP-dependent malic enzyme) down-regulates the quantity of (S)-malate(2-) (small molecule) by chemical modification.
  Evidence (PMID 33064660; Homo sapiens): Malic enzyme 1 (ME1) is a cytosolic protein that catalyzes the conversion of malate to pyruvate while concomitantly generating NADPH from NADP.